Organism: Pectobacterium atrosepticum (strain SCRI 1043 / ATCC BAA-672) (Erwinia carotovora subsp. atroseptica)

Sub-pathway: NH(3) and pyruvate from D-alanine
Step 1 of 1: D-amino acid dehydrogenase, gene dadA (ECA2351), UniProt Q6D4N9, EC 1.4.99.-
  a D-alpha-amino acid + A + H2O = a 2-oxocarboxylate + AH2 + NH4(+) [RHEA:18125]
  Cofactors: FAD
  Function: Oxidative deamination of D-amino acids.

Pathway: D-alanine degradation (amino-acid degradation) in Pectobacterium atrosepticum (strain SCRI 1043 / ATCC BAA-672) (Erwinia carotovora subsp. atroseptica).
